Organism: Homo sapiens

Ligands in cell-cell communication lists:
1. L-Glutamine: listed by MEBOCOST; metabolite transporter; PMID 26724577
2. Nitric oxide: listed by MetaLinksDB; metabolite inhibition; score 700

Receptor: SLC7A7
Protein name: Y+L amino acid transporter 1